Pathway: AMP biosynthesis via de novo pathway
Organism: Alkalilimnicola ehrlichii (strain ATCC BAA-1101 / DSM 17681 / MLHE-1)

Class: Purine metabolism

Sub-pathway: AMP from IMP
Step 1 of 2: Adenylosuccinate synthetase, gene purA (Mlg_0578), UniProt Q0AB55, EC 6.3.4.4
  IMP + L-aspartate + GTP = N(6)-(1,2-dicarboxyethyl)-AMP + GDP + phosphate + 2 H(+) [RHEA:15753]
  Cofactors: Mg(2+)
  Location: Cytoplasm
  Evidence for the pathway: by sequence model
